RHEA:15457: cis-1,2-dihydrobenzene-1,2-diol dehydrogenase

Enzyme classification: EC 1.3.1.19, cis-1,2-dihydrobenzene-1,2-diol dehydrogenase
Equation: cis-1,2-dihydrobenzene-1,2-diol + NAD(+) = catechol + NADH + H(+)
Left side:
- cis-1,2-dihydrobenzene-1,2-diol [cis-cyclohexa-3,5-diene-1,2-diol]: CHEBI:16190; formula C6H8O2, charge 0; SMILES O[C@@H]1C=CC=C[C@@H]1O
- NAD(+) [NAD(1−)]: CHEBI:57540; formula C21H26N7O14P2, charge -1; SMILES NC(=O)c1ccc[n+]([C@@H]2O[C@H](COP(=O)([O-])OP(=O)([O-])OC[C@H]3O[C@@H](n4cnc5c(N)ncnc54)[C@H](O)[C@@H]3O)[C@@H](O)[C@H]2O)c1
Right side:
- catechol: CHEBI:18135; formula C6H6O2, charge 0; SMILES Oc1ccccc1O
- NADH [NADH(2−)]: CHEBI:57945; formula C21H27N7O14P2, charge -2; SMILES NC(=O)C1=CN([C@@H]2O[C@H](COP(=O)([O-])OP(=O)([O-])OC[C@H]3O[C@@H](n4cnc5c(N)ncnc54)[C@H](O)[C@@H]3O)[C@@H](O)[C@H]2O)C=CC1
- H(+) [hydron]: CHEBI:15378; formula H, charge 1; SMILES [H+]
Reaction SMILES (left to right): O[C@@H]1C=CC=C[C@@H]1O.NC(=O)C1=CC=C[N+]([C@@H]2O[C@H](COP(=O)([O-])OP(=O)([O-])OC[C@H]3O[C@@H](N4C=NC5=C4N=CN=C5N)[C@H](O)[C@@H]3O)[C@@H](O)[C@H]2O)=C1>>OC1=C(O)C=CC=C1.NC(=O)C1=CN([C@@H]2O[C@H](COP(=O)([O-])OP(=O)([O-])OC[C@H]3O[C@@H](N4C=NC5=C4N=CN=C5N)[C@H](O)[C@@H]3O)[C@@H](O)[C@H]2O)C=CC1.[H+]
Status: approved, chemically balanced.
Gene Ontology function: GO:0018504 cis-1,2-dihydrobenzene-1,2-diol dehydrogenase activity
Cross-references: MetaCyc 1.3.1.19-RXN; KEGG R00812

Enzymes curated in Swiss-Prot (1 proteins, 1 organisms):
- Pseudomonas putida (Arthrobacter siderocapsulatus): bnzE, Cis-1,2-dihydrobenzene-1,2-diol dehydrogenase (P08088)

Literature: PMID:3667527
